# MagB (magB, PA4491); also called pufY; yfaA

Organism: Pseudomonas aeruginosa PAO1
Location: Cytoplasmic Membrane